Schematic illustration vitamin D canonical signalling pathway and its role on mechanisms relevant to PAD formation
Vitamin D as A Protector of Arterial Health: Potential Role in Peripheral Arterial Disease Formation. Smriti Murali Krishna. Int J Mol Sci. 2019 Oct;20(19):4907. PMC6801787, F2

Schematic illustration vitamin D canonical signalling pathway and its role on mechanisms relevant to PAD formation. The biologically active form of vitamin D3 is 1,25(OH)2D3, is a ligand for a nuclear transcription factor VDR. VDR is present in most cell types and once the VDR is bound with 1,25(OH)2D3, then it translocates to the nucleus. VDR has a binding site that recognises the target sequence in the genome. VDR binds to genomic DNA after it dimerizes with RXR. The genomic region that binds to VDR and 1,25(OH)2D3 is restricted by CTCF protein, which defines the TAD. CTCF is a transcription factor which is often found near the TSS on the chromatin. For 1,25(OH)2D3 to initiate transcription, the target gene should have its TSS and at least one VDR binding site at a location within the same chromatin. The vitamin D target genes that fall within the TAD region of a chromatin will undergo gene expression. Genes containing a specific promoter region known as VDRE will allow the binding of VDR-RXR dimers to the VDRE region and recruit transcriptional machinery including transcription factors and RNA polymerase II. Abbreviations: CTCF, CCCTC-binding factor; PAD, peripheral arterial disease; RXR, Retinoid X Receptor; TAD, Topologically Associated Domain; TSS, Transcription Start Site; VDR, Vitamin D Receptor; VDRE, Vitamin D Response Elements.
